A compound

[Properties]
* Formula: C10H6O4
* Exact mass: 190.0266
* Mol weight: 190.15

The compound described above: Ayapin
KEGG compound C18078

[Cross-references]
* PubChem: 96024295
* KNApSAcK: C00000578
* NIKKAJI: J11.816H
